Relations of Homo sapiens GLYATL2 in HumanCyc, through Pathway Commons
The pairs below are inferred automatically from reactions and complexes. Any citations are for those, not for the pair itself.

GLYATL2 catalyses a step that follows the step catalysed by AGXT [PMID 6783036]; AGXT2 [PMID 931988, 2158891, 3705620, 7802672, 20018850]; ANPEP; CNDP2 [PMID 19346245]; DPEP1 [PMID 6293969]; DPEP2 [PMID 12738806]; PIPOX [PMID 10642506]; SHMT1 [PMID 627563, 8505317]; SHMT2 [PMID 8999870]; SLC36A1 [PMID 12809675]; SLC38A5; SLC6A18 [PMID 19478081]; SLC6A5; SLC6A9.
GLYATL2 catalyses a step that precedes the step catalysed by AACS; ABHD14B [PMID 31478652]; ACAA1 [PMID 6766863, 11330072]; ACAA2 [PMID 18371312]; ACAT1 [PMID 931988, 3705620, 3709573, 5725512, 7802672, 17371050]; ACAT2 [PMID 15733928]; ACLY [PMID 22718913]; ACSBG1; ACSBG2; ACSF3 [PMID 931988, 3705620, 7802672, 15469937, 17762044, 21846720]; ACSL1 [PMID 10548543]; ACSL3; ACSL6 [PMID 15655248]; ACSM1 [PMID 931988, 3705620, 7802672, 10434065, 11470804, 12616642]; ACSM3; ACSM4 [PMID 931988, 3705620, 5862532, 7802672, 10434065, 12616642]; ACSM5 [PMID 931988, 3705620, 5862532, 7802672, 10434065, 12616642]; ACSM6; ACSS1 [PMID 931988, 3705620, 7802672, 16788062, 17762044]; ACSS2 [PMID 10843999]; ACSS3 [PMID 931988, 3705620, 7802672, 16788062, 17762044]; ALDH1B1; ALDH3A1; ALDH3B1; ALDH3B2.
GLYATL2 catalyses a step that precedes the step catalysed by ALDH6A1 [PMID 931988, 1527093, 3705620, 7802672, 10947204]; BCKDHA [PMID 931988, 2188967, 2365818, 3705620, 3718468, 7802672 and 5 more]; BCKDHB [PMID 931988, 2188967, 2365818, 3705620, 3718468, 7802672 and 5 more]; CPT1A [PMID 9691089]; CPT1B [PMID 9344464]; CPT1C; CPT2 [PMID 931988, 1528846, 3705620, 7711730, 7802672]; DBT [PMID 931988, 2188967, 2365818, 3705620, 3718468, 7802672 and 5 more]; DHTKD1 [PMID 931988, 2188967, 3705620, 7802672, 9727038, 11752427 and 2 more]; DLD [PMID 931988, 2188967, 2365818, 3174635, 3705620, 3718468 and 13 more]; HADHB [PMID 931988, 1550553, 3705620, 7639525, 7802672]; SCP2 [PMID 10706581]; SLC27A2 [PMID 10198260, 21683154]; SLC27A4 [PMID 15653672]; SLC27A5.
GLYATL2 controls consumption of acyl-CoA; glycine zwitterion [PMID 931988, 3705620, 7802672].
GLYATL2 controls production of N-acylglycine; coenzyme A(4-) [PMID 931988, 3705620, 7802672].